LRP1 (SGD:S000001123)
GO-CAM causal activity model. Organism: Saccharomyces cerevisiae S288C.

Annotated activities:
- LRP1 has double-stranded DNA binding [PMID 17704127]
- LRP1 has double-stranded RNA binding [PMID 17704127]
- LRP1 has enzyme regulator activity; input RRP6 [PMID 24937447]
- LRP1 acts in nuclear mRNA surveillance [PMID 16652390]
- LRP1 acts in exonucleolytic trimming to generate mature 3'-end of 5.8S rRNA from tricistronic rRNA transcript (SSU-rRNA, 5.8S rRNA, LSU-rRNA) [PMID 12972615]
- LRP1 acts in nuclear polyadenylation-dependent rRNA catabolic process [PMID 12972615]
- LRP1 acts in U5 snRNA 3'-end processing [PMID 12972615]
- LRP1 acts in nuclear polyadenylation-dependent CUT catabolic process [PMID 16973436]
- LRP1 acts in U4 snRNA 3'-end processing [PMID 12972615]
- LRP1 acts in poly(A)-dependent snoRNA 3'-end processing [PMID 12972615]
- LRP1 acts in post-transcriptional tethering of RNA polymerase II gene DNA at nuclear periphery [PMID 18614049]
- LRP1 has protein-containing complex binding; input nuclear exosome (RNase complex) [PMID 19046973]
Other statements:
- LRP1 (located in nucleus) [PMID 23580640]
- nuclear exosome (RNase complex)